A KEGG ortholog group

## Reactions catalysed
dTDP-4-amino-4,6-dideoxy-D-galactose + 2-Oxoglutarate <=> dTDP-4-oxo-6-deoxy-D-glucose + L-Glutamate (R04438)

## Pathways
O-Antigen nucleotide sugar biosynthesis (map00541)
Metabolic pathways (map01100)
Biosynthesis of nucleotide sugars (map01250)

## Modules
dTDP-D-Fuc4NAc biosynthesis, Glc-1P => dTDP-D-Fuc4NAc (M01025)

## Functional classification
KEGG Orthology (KO) > Brite Hierarchies > Protein families: metabolism > Amino acid related enzymes
Enzymes > 2. Transferases > 2.6  Transferring nitrogenous groups > 2.6.1  Transaminases > 2.6.1.59  this ortholog
Amino acid related enzymes > Aminotransferase (transaminase) > Others

This ortholog is dTDP-4-amino-4,6-dideoxygalactose transaminase.
KEGG ortholog K02805
Symbol: wecE, rffA
EC: 2.6.1.59

## Genes in model organisms
Escherichia coli K-12 MG1655: wecE

## Cross-references
COG: COG0399
GO: 0019180

## References
Hwang BY et al. Characterization and investigation of substrate specificity of the sugar aminotransferase WecE from E. coli K12. Chem Biol 11:915-25 (2004) doi:10.1016/j.chembiol.2004.04.015
